Variant: KLKB1 mutation
KEGG variant 3818v1, Homo sapiens
Type: Loss of function
Gene: KLKB1  kallikrein B1

[Variations]
- mutations; OmimVar: 229000

[Networks]
- Coagulation cascade (nt06514)

[Diseases]
- Fletcher factor deficiency (H01078)

[References]
- Girolami A et al. Congenital prekallikrein deficiency. Expert Rev Hematol 3:685-95 (2010) doi:10.1586/ehm.10.69
